Pathway figure: Lipid metabolic pathway driving ferroptosis through polyunsaturated phospholipid peroxidation
Paper: Interplay between natural killer cells and ferroptosis: novel insights in tumor immunity and therapeutic potential. Jing Sun, et al. Cell Commun Signal. 2026;24(NA). PMC12947366, F1
Text mining of the figure suggests these Homo sapiens genes: ADA, ACSL4, LPCAT3, SC5D

Caption: Lipid metabolic pathway driving ferroptosis through polyunsaturated phospholipid peroxidation. Polyunsaturated fatty acids (PUFAs), such as arachidonic acid (AA) and adrenic acid (AdA), are generated intracellularly and first activated by Acyl-CoA synthetase long-chain family member 4 (ACSL4) to form PUFA-CoA. These activated PUFAs are then esterified into membrane phosphatidylethanolamine (PE) by Lysophosphatidylcholine acyltransferase 3 (LPCAT3), producing peroxidation-susceptible PUFA-PE species. Lipoxygenases (LOXs), iron-containing enzymes, catalyze the oxidation of PUFA-PEs to lipid hydroperoxides (PUFA-PE-OOH), and non-enzymatic free radical chain reactions further amplify lipid peroxidation. Accumulation of PUFA-PE-OOH disrupts membrane integrity, triggering ferroptotic cell death. Saturated fatty acyl-CoAs (SFA-CoA) can be desaturated by Stearoyl-CoA desaturase 1 (SCD1) to form monounsaturated fatty acids (MUFAs), which are incorporated into membrane phospholipids and reduce susceptibility to lipid peroxidation. In addition, cholesterol biosynthesis intermediates contribute to ferroptosis regulation: Zymosterol is converted to 7-dehydrocholesterol (7-DHC) by SC5D, which can protect membranes from peroxidation, and 7-DHC is further reduced to cholesterol by DHCR7. Collectively, these pathways balance lipid peroxidation and membrane protection, determining cellular sensitivity to ferroptosis
